Reaction: RNase II degradation substrate mRNA (MNXM21621) = nucleoside 5'-phosphate (MNXM737906)
Not balanced or not checked.
Compounds:
- RNase II degradation substrate mRNA (MNXM21621; metacycM:RNASE-II-DEGRADATION-SUBSTRATE-MRNA)
- nucleoside 5'-phosphate (MNXM737906; chebi:16701), C5H9O6P*2, charge 0, SMILES [*][C@@H]1[C@H](O)[C@@H](COP(=O)(O)O)O[C@H]1[*]

The same reaction in each source database:
- ModelSEED: RNASE-II-DEGRADATION-SUBSTRATE-MRNA = Nucleoside-Monophosphates

Names: Exoribonuclease II; 3.1.13.1-RXN.c; Ribonuclease II; exoribonuclease II
EC numbers: 3.1.13.1 (exoribonuclease II)
Source identifiers: ModelSEED rxn17795
MetaNetX MNXR174242
